Organisms with evidence: Escherichia coli str. K-12 substr. MG1655, Cupriavidus necator, Salmonella enterica subsp. enterica serovar Typhimurium, Sulfurisphaera tokodaii str. 7, Methanococcus aeolicus, Cupriavidus necator H16, Methanothermobacter thermautotrophicus, Saccharomyces cerevisiae, Pseudomonas aeruginosa
Source: MetaCyc

Reaction steps:
1. coenzyme A + propanoate + ATP => propanoyl-CoA + diphosphate + AMP (EC 6.2.1.17)
   enzyme: propionyl-CoA synthetase [Escherichia coli], encoded by prpE (b0335); located in cytosol
   enzyme: propanoate:CoA ligase (AMP-forming) [Escherichia coli], encoded by acs (b4069); cofactors: Mg2+; located in cytosol
   enzyme: propanoate:CoA ligase (AMP-forming) [Cupriavidus necator], encoded by acsA (H16_A2525)
   enzyme: propionate-CoA ligase [Salmonella enterica], encoded by prpE (STM0371); activated by Mg2+ (allosteric); inhibited by adenosine 5'-propyl phosphate
2. propanoyl-CoA + 2 reduced ferredoxin [iron-sulfur] cluster + CO2 + H+ <=> 2-oxobutanoate + 2 oxidized ferredoxin [iron-sulfur] cluster + coenzyme A (EC 1.2.7.7)
   enzyme: 2-oxobutanoate:ferredoxin oxidoreductase [Sulfolobus tokodaii], encoded by ST2300 (P72578); cofactors: a [4Fe-4S] iron-sulfur cluster, thiamine diphosphate, Mg2+
   enzyme: α-ketobutyrate synthase, gene not recorded (protein α-ketobutyrate synthase α subunit + α-ketobutyrate synthase β subunit); cofactors: Mn2+
3. H+ + pyruvate + 2-oxobutanoate => (S)-2-aceto-2-hydroxybutanoate + CO2 (EC 2.2.1.6)
   enzyme: pyruvate:2-oxobutanoate acetaldehydetransferase (decarboxylating) [Methanococcus aeolicus], encoded by ilvB (O08353) + ilvN (O08354)
   enzyme: acetohydroxybutanoate synthase [Escherichia coli], encoded by ilvB (b3671) + ilvN (b3670); cofactors: thiamine diphosphate, FAD, Mg2+; inhibited by L-valine; located in cytosol
   enzyme: (S)-2-aceto-2-hydroxybutanoate synthase [Ralstonia eutropha], encoded by ilvH (Q0KCU3) + ilvB (Q0KCU4)
   enzyme: acetohydroxybutanoate synthase [Escherichia coli], encoded by ilvM (b3769); cofactors: FAD, thiamine diphosphate; inhibited by L-valine, L-leucine; located in cytosol
   enzyme: acetohydroxybutanoate synthase [Escherichia coli], encoded by ilvI (b0077) + ilvH (b0078); cofactors: thiamine diphosphate, Mg2+, FAD; inhibited by L-valine, L-leucine; located in cytosol
   enzyme: 2-aceto-2-hydroxy-butyrate synthase [Escherichia coli], encoded by ilvG (b4488)
4. (S)-2-aceto-2-hydroxybutanoate + NAD(P)H + H+ => (R)-2,3-dihydroxy-3-methylpentanoate + NAD(P)+ (EC 1.1.1.383)
   enzyme: 2-aceto-2-hydroxy-butanoate isomeroreductase [Methanothermobacter thermautotrophicus], encoded by ilvC (MTH_1442)
   enzyme: 2-aceto-2-hydroxy-butanoate:NADP+ oxidoreductase (isomerizing) [Methanococcus aeolicus], encoded by ilvC
5. (R)-2,3-dihydroxy-3-methylpentanoate => (S)-3-methyl-2-oxopentanoate + H2O (EC 4.2.1.9)
   enzyme: 2,3-dihydroxy-3-methylvalerate hydro-lyase [Escherichia coli], encoded by ilvD (b3771); cofactors: a [4Fe-4S] iron-sulfur cluster; inhibited by sodium fluoride, p-chloromercuribenzoate; located in cytosol
   enzyme: dihydroxy-acid dehydratase [Methanothermobacter thermautotrophicus], encoded by ilvDD (MTH_1449)
   enzyme: 2,3-dihydroxy-3-methylvalerate hydro-lyase, gene not recorded (protein dihydroxy acid dehydratase subunit); cofactors: an iron-sulfur cluster, Fe2+, Co2+, Ni2+; inhibited by hydrogen cyanide, oxygen, Cu2+
   enzyme: (R)-2,3-dihydroxy-3-methylpentanoate dehydratase [Ralstonia eutropha], encoded by ilvD (Q0K7F8)
   enzyme: 2,3-Dihydroxy-3-methylvalerate dehydratase [Methanococcus aeolicus], encoded by ilvD
6. L-glutamate + (S)-3-methyl-2-oxopentanoate <=> L-isoleucine + 2-oxoglutarate (EC 2.6.1.42)
   enzyme: L-isoleucine:2-oxoglutarate aminotransferase [Saccharomyces cerevisiae], encoded by BAT1 (YHR208W)
   enzyme: branched-chain-amino-acid aminotransferase [Methanothermobacter thermautotrophicus], encoded by ilvE (MTH_1430); cofactors: pyridoxal 5'-phosphate
   enzyme: isoleucine transaminase [Escherichia coli], encoded by ilvE (b3770); cofactors: pyridoxal 5'-phosphate; located in cytosol
   enzyme: L-isoleucine:2-oxoglutarate aminotransferase [Pseudomonas aeruginosa], encoded by ilvE (PA5013); cofactors: pyridoxal 5'-phosphate
   enzyme: L-isoleucine:2-oxoglutarate aminotransferase [Methanococcus aeolicus], encoded by ilvE (A6UWA0)

Genes (15): prpE, acs, acsA, ST2300, ilvB, ilvN, ilvH, ilvM, ilvI, ilvG, ilvC, ilvD, ilvDD, BAT1, ilvE

This is the pathway L-isoleucine biosynthesis IV

Identifier: PWY-5104
Pathway class: L-isoleucine Biosynthesis
Expected taxonomic range: Bacteria; Methanomicrobia; Methanobacteria
Key reactions: 2-oxobutanoate:ferredoxin oxidoreductase
